Reaction: NADH (MNXM10) + 2 Ferrileghemoglobin (MNXM741375) = 2 Ferroleghemoglobin (MNXM741380) + NAD(+) (MNXM8)
Not balanced or not checked.
Compounds:
- NADH (MNXM10; chebi:57945), C21H27N7O14P2, charge -2, SMILES NC(=O)C1=CN([C@@H]2O[C@H](COP(=O)([O-])OP(=O)([O-])OC[C@H]3O[C@@H](N4C=NC5=C4N=CN=C5N)[C@H](O)[C@@H]3O)[C@@H](O)[C@H]2O)C=CC1
- Ferrileghemoglobin (MNXM741375; sabiorkM:6308)
- Ferroleghemoglobin (MNXM741380; sabiorkM:6309)
- NAD(+) (MNXM8; chebi:57540), C21H26N7O14P2, charge -1, SMILES NC(=O)C1=CC=C[N+]([C@@H]2O[C@H](COP(=O)([O-])OP(=O)([O-])OC[C@H]3O[C@@H](N4C=NC5=C4N=CN=C5N)[C@H](O)[C@@H]3O)[C@@H](O)[C@H]2O)=C1

The same reaction in each source database:
- SABIO-RK: NADH + H+ + 2 Ferrileghemoglobin = NAD+ + 2 Ferroleghemoglobin

Names: leghemoglobin reductase
EC numbers: 1.6.2.6 (leghemoglobin reductase)
Source identifiers: SABIO-RK 682
MetaNetX MNXR146852
